Threonine aldolase (GLY1, UniProt P37303)

Organism: Saccharomyces cerevisiae S288C
EC: 4.1.2.48

Function:
Catalyzes the cleavage of L-allo-threonine and L-threonine to glycine and acetaldehyde.

Reactions catalysed:
L-Threonine => Acetaldehyde + Glycine